A proposed model for the signaling pathway of PA-induced Bcl-2 expression
STAT3 is involved in phosphatidic acid-induced Bcl-2 expression in HeLa cells. Hye-Jin Choi, et al. Exp Mol Med. 2009 Feb 28;41(2):94-101. PMC2679328, Figure 5

A proposed model for the signaling pathway of PA-induced Bcl-2 expression. We diagramed a mechanism of up-regulation of Bcl-2 expression induced by PA. PA can be converted to LPA by PLA2, but does not pass through the DAG pathway by PAP. Subsequently, LPA acts as an important signal molecule to upregulate Bcl-2 expression. PA leads to activation of downstream kinases, ERK1/2, which are responsible for the phosphorylation of STAT3 (Ser727).
